RHEA:88495: N-(nonanoyl)-L-phenylalanine + O2 = (2E)-N-(nonanoyl)-2-dehydrophenylalanine + H2O2

Left side:
- N-(nonanoyl)-L-phenylalanine [N-(nonanoyl)-L-phenylalanine(1-)]: CHEBI:747644; formula C18H26NO3, charge -1
- O2 [dioxygen]: CHEBI:15379; formula O2, charge 0; SMILES O=O
Right side:
- (2E)-N-(nonanoyl)-2-dehydrophenylalanine [(2E)-N-(nonanoyl)-2-dehydrophenylalanine(1-)]: CHEBI:747718; formula C18H24NO3, charge -1
- H2O2 [hydrogen peroxide]: CHEBI:16240; formula H2O2, charge 0; SMILES OO
Status: approved, chemically balanced.
Specific form of: an N-acyl-L-phenylalanine + O2 = a (2E)-N-acyl-2-dehydrophenylalanine + H2O2 (RHEA:88251)

Literature: PMID:34099916
